Automatic matches of the figure's words to Homo sapiens gene names (unchecked): NRAS, TP53, HRAS, KRAS

Caption: At the genetic level, treatment of mouse skin with DMBA induces mutations in Hras resulting in initiated cells that express constitutively active Ras protein (grey rectangles). TPA treatment is required for clonal expansion of these Hras mutant cells to form papillomas. Frequent duplication of the mutant Ras allele in papillomas indicates increased Ras signaling is favored. Mutation of p53, as well as additional Ras gene amplification, is seen in carcinomas, particularly in the most aggressive tumors (black rectangles). At the signaling level, mutant Ras upregulates p19Arf (Arf), which in turn activates p53. p19Arf, in turn, inhibits growth of Hras-driven tumors in a p53-independent manner. p19Arf, acting through p53, also inhibits malignant progression and metastasis. As Ras signals through p19Arf and p53, selection for subsequent mutations in p19 Arf or p53 is a direct consequence of the initial Ras mutation. In this model, Ras drives tumor progression through direct signaling effects and by dictating the evolution pathway of the tumor.
Paper: p19 Arf Suppresses Growth, Progression, and Metastasis of Hras-Driven Carcinomas through p53-Dependent and -Independent Pathways. Karen S Kelly-Spratt, et al. PLoS Biol. 2004 Aug;2(8):e242. PMC509304, F7
Pathway figure: p19 Arf Suppresses Growth, Progression, and Metastasis of Hras-Driven Carcinomas through p53-Dependent and -Independent Pathways
